Causal activity model. Organism: Homo sapiens.

1. protein sequestering activity, enabled by VOPP1 [PMID 30285739]

Gene products: VOPP1

Model: VOPP1 Hsap PMID:30285739